MNXR135127: reaction in the MetaNetX namespace

Reaction: (2E)-geranyl diphosphate = camphene
Not balanced or not checked.

The same reaction in each source database:
- ModelSEED rxn06073: Geranyldiphosphate = Camphene
